Metformin
Salmo trutta, Comparative Toxicogenomics Database, MeSH D008687

Metformin affects the localization of protein:
- SLC2A4 (PMID 22359576)

Metformin results in increased expression of mRNA:
- SLC2A4 (PMID 22359576)
